Organism: Homo sapiens
Source: UniProt keyword, keyword

Members (75):
CCDC51, HCN1, HCN2, HCN3, HCN4, KCNA1, KCNA10, KCNA2, KCNA3, KCNA4, KCNA5, KCNA6, KCNA7, KCNB1, KCNB2, KCNC1, KCNC2, KCNC3, KCNC4, KCND1, KCND2, KCND3, KCNE1, KCNE2, KCNE4, KCNF1, KCNG1, KCNG2, KCNG3, KCNG4, KCNH1, KCNH2, KCNH3, KCNH4, KCNH5, KCNH6, KCNH7, KCNH8, KCNIP1, KCNIP2, KCNIP3, KCNIP4, KCNK1, KCNK10, KCNK12, KCNK13, KCNK15, KCNK16, KCNK17, KCNK18
KCNK2, KCNK3, KCNK4, KCNK5, KCNK6, KCNK7, KCNK9, KCNMA1, KCNQ1, KCNQ2, KCNQ3, KCNQ4, KCNQ5, KCNS1, KCNS2, KCNS3, KCNT1, KCNT2, KCNU1, KCNV1, KCNV2, PKD2, TMEM175, TMEM38A, TMEM38B

Category: Potassium channel